Cobalamin regulon
Vibrio parahaemolyticus RIMD 2210633, RegPrecise 3

Biological process: Cobalamin biosynthesis
Effector: Adenosylcobalamin
Regulator family: RF00174
Regulog: Cobalamin - Vibrionales
Regulator type: RNA regulatory element
Size: 3 genes in 1 operons
Method: comparative genomics reconstruction; positions are relative to the first gene's start codon

Regulated operons:
- btuB-COG2102-COG0796. Element: ATAATATTTGCCTCA... at -260 (score 100.2). Genes: btuB (VP2938): Outer membrane vitamin B12 receptor BtuB; COG2102 (VP2937): Hypothetical amidotransferase related to B12 salvage; COG0796 (VP2936): putative glutamate racemase (EC 5.1.1.3).
